Organism: Homo sapiens
Source: HumanCyc (gene list; steps from MetaCyc)

Steps:
1. L-serine + an L-1-phosphatidyl-ethanolamine <=> ethanolamine + an L-1-phosphatidylserine (EC 2.7.8.29)
   enzyme: L-serine-phosphatidylethanolamine phosphatidyltransferase, encoded by PTDSS2; located in membrane; evidence: experimental, PMID 19014349. Note: The class L-1-phosphatidylserine (PS) is a group of phospholipids that are essential for the growth of mammalian cells, forming 3–10% of the total phospholipids in various mammalian tissues and cultured cells. PS is synthesized in mammalian cells by two distinct enzymes, phosphatidylserine synthase 1 (encoded by HS08129) and phosphatidylserine synthase 2, (encoded by G-11359), which are responsible for the conversion of phosphatidylcholine (PC) and "phosphatidylethanolamine (PE), respectively, into PS in intact cells (in bacteria and yeast, PS is synthesized from CDP-diacylglycerol and L-serine - see phosphatidylserine and phosphatidylethanolamine biosynthesis I). The G-11359 gene has been cloned, and an epitope-tagged phosphatidylserine synthase 2 enzyme has been expressed in HeLa cells and purified [PMID 19014349]. The purified enzyme was shown to catalyse the conversion of PE, but not PC, into PS. The purified enzyme was inhibited by the addition of PS to the enzyme assay mixture [PMID 19014349].

Genes (1): PTDSS2

The pathway described above is: phosphatidylserine biosynthesis II

Identifier: PWY-7506
Pathway class: Phosphatidylserine Biosynthesis
Expected taxonomic range: Mammalia
